Gene list: SEPAL_VASCULAR_SYSTEM
Species: Arabidopsis thaliana
Database: PlantGSEA
Description: PO:0004723 sepal vascular system
Collection: other

Genes (28):
CYS1, RSW10, CYP704B1, LAC5, IRX12, UBP19, PUM9, LAC10, AGP19, AT4G30830, LAC2, CLE18, GA3OX2, LAC1, XIP1, CLE22, AT5G02640, MIPS3, TT10, CLE16, GA3OX1, LAC14, LAC17, ARGAH2, PTR1,
RR13, AT5G01050, OFP3
